Relations of Homo sapiens ZNF320 in Comparative Toxicogenomics Database, through Pathway Commons

ZNF320 is affected by Resveratrol [PMID 23557933]; aflatoxin B1 [PMID 27153756, 30157460]; aflatoxin M1 [PMID 30928695]; benzo[a]pyrene [PMID 27901495]; cadmium atom [PMID 35301059]; crocidolite asbestos [PMID 29523930]; doxorubicin [PMID 29803840]; endosulfan [PMID 26615145]; hydroquinone O-beta-D-glucopyranoside [PMID 17103032]; ozone [PMID 35430440]; paracetamol [PMID 29067470]; polychlorobiphenyl [PMID 21334430]; potassium chromate [PMID 22714537]; testosterone [PMID 33359661]; tris(2-butoxyethyl) phosphate [PMID 29024780].